UBE2G1: pathway-derived functional interactions
Reactome functional interaction network. Organism: Homo sapiens.

UBE2G1 is acted on by [activation] SUMO1.
UBE2G1 is functionally linked, without direction, to [same complex, shared input] GPR37, PARK2, RPS27A, UBA52, UBB, UBC.
UBE2G1 is functionally linked, without direction, to [shared input] UBA1.